carbetocin
Type: peptide, approved drug

Targets:
OT receptor [OXTR] (agonist; pEC50 8.0; human; PMID 30199637)
OT receptor [Oxtr] (agonist; pEC50 7.2; mouse; PMID 30199637)